TUBGCP5: pathway-derived functional interactions
Reactome functional interaction network. Organism: Homo sapiens.

TUBGCP5 is functionally linked, without direction, to [same complex, shared input] ACTR1A, AKAP9, ALMS1, CCP110, CDK1, CDK5RAP2, CEP131, CEP135, CEP152, CEP164, CEP192, CEP250, CEP290, CEP41, CEP43, CEP57, CEP63, CEP70, CEP72, CEP76, CEP78, CETN2, CKAP5, CLASP1, CNTRL, CPAP, CSNK1D, CSNK1E, DCTN1, DCTN2, DCTN3, DYNC1H1, DYNC1I2, DYNLL1, HAUS1, HAUS2, HAUS3, HAUS4, HAUS5, HAUS6, HAUS7, HAUS8, HSP90AA1, MAPRE1, NDE1, NEDD1, NEK2, NINL, NUMA1, ODF2, OFD1, PAFAH1B1, PCM1, PCNT, PLK1, PLK4, PPP2R1A, PRKACA, PRKAR2B, SDCCAG8, SFI1, SSNA1, TUBA1A, TUBA4A, TUBB, TUBB4A, TUBB4B, TUBG1, YWHAE, YWHAG.
TUBGCP5 is functionally linked, without direction, to [same complex] MZT1, MZT2A, MZT2B, NME7, TUBG2, TUBGCP2, TUBGCP3, TUBGCP4, TUBGCP6.